Organism: Homo sapiens
Source: DisGeNet, disease

Members (12):
AKT1, ALAD, BAP1, CST3, CSTB, CTSL, HES1, MLLT10, NF2, PGR, PTEN, SMO

Category: Secretory meningioma